A biochemical reaction

[Equation]
dAMP + H2O <=> Deoxyadenosine + Orthophosphate

[Compounds]
- H2O (C00001, H2O)
- Orthophosphate (C00009, H3PO4)
- dAMP (C00360, C10H14N5O6P)
- Deoxyadenosine (C00559, C10H13N5O3)

[Substrate-product pairs]
- dAMP / Deoxyadenosine (RC00017)

[Pathways]
- Purine metabolism (map00230)
- Metabolic pathways (map01100)
- Nucleotide metabolism (map01232)

This reaction is 2'-deoxyadenosine 5'-monophosphate phosphohydrolase.
KEGG reaction R02088

[Enzymes]
- 5'-nucleotidase (EC 3.1.3.5)
- 5'-deoxynucleotidase (EC 3.1.3.89)

[Orthologs]
- 5'-nucleotidase (K01081): human NT5C1B-RDH14, NT5C3B, NT5C2, NT5DC4, NT5C, NT5E, NT5C3A, NT5M, NT5C1A, NT5C1B
- 5'-nucleotidase (nagD, K02566): E. coli umpH
- 5'/3'-nucleotidase (surE, K03787): Arabidopsis AT1G72880, AT4G14930; E. coli umpG
- 5'-nucleotidase (yfdR, K06952): E. coli yfdR
- 5'-deoxynucleotidase (YGK1, HDDC2, K07023): human HDDC2; budding yeast YBR242W, YGK1; Arabidopsis AT1G26160, AT2G23820
- 2',3'-cyclic-nucleotide 2'-phosphodiesterase / 3'-nucleotidase / 5'-nucleotidase (yfkN, K08693)
- 5'-deoxynucleotidase (yfbR, K08722): E. coli yfbR
- 5'-nucleotidase / UDP-sugar diphosphatase (ushA, K11751): E. coli ushA
- 5'-nucleotidase (NT5E, CD73, K19970): human NT5E

[Cross-references]
- RHEA: 29374
